# Kv4.3-KChIP1 channel complex
Organism: Homo sapiens
Complex Portal accession: CPX-3256
Also called: KCND3-KChIP1 channel complex
Assembly: Heterooctamer

Member of the transient outward (A-type), rapidly inactivating voltage-gated potassium channels, also called the D member of the Shal-related voltage-gated potassium channels. A transmembrane channel specific for potassium and sensitive to voltage changes in the cell's membrane potential, composed of alpha and beta subunits. Alpha subunit (Kv4.3), is a potassium voltage-gated channel subfamily D member 3 protein. Beta subunit is an auxiliary, regulatory subunit, called Kv channel-interacting protein 1 (KChIP1) that modulates channels density, inactivation kinetics and rate of recovery from inactivation in a calcium-dependent manner. During action potentials, the channel plays a crucial role in returning the depolarized cell to a resting state (repolarisation phase). It contributes to the cardiac transient outward current I(TO) in the heart and the somatodendritic A-type current I(SA) in neurons.These currents operate at subthreshold membrane potentials to control the excitability of neurons and cardiac myocytes.

Properties: The Kv4.3-KChIP1 complex is composed of four (alpha) Kv4.3 and four (beta) KChIP1 subunits. The alpha subunit (encoded by the kcnd33 gene) has six membrane spans flanked by intracellular N- and C-terminal domains. The N-terminus of Kv4.3 interacts with the cytosolic KChIP1 subunits. One KChIP1 molecule binds to two neighbouring Kv4.3 N-termini, with two contact interfaces being involved in the interaction. This ‘molecular clamp’ is propagated four times, thereby stabilizing the tetramerization of Kv4.3 channels. The four alpha subunits create a central, membrane-spanning, ion-conducting pathway. The KChIP1 domain has four EF-hand-like domains and binds calcium ions.

Gene Ontology: calcium ion binding (GO:0005509); muscle contraction (GO:0006936); potassium ion export across plasma membrane (GO:0097623); Kv4.3-KChIP1 channel complex (GO:0071196); A-type (transient outward) potassium channel activity (GO:0005250); potassium ion binding (GO:0030955); membrane repolarization (GO:0086009); synaptic transmission (GO:0007268); regulation of heart contraction (GO:0008016)

Components:
- KCNIP1 (A-type potassium channel modulatory protein KCNIP1, UniProt Q9NZI2), 4 copies
- KCND3 (A-type voltage-gated potassium channel KCND3, UniProt Q9UK17), 4 copies

Ligands: K+ (CHEBI:29103); Ca2+ (CHEBI:29108)
Disease: Spinocerebellar ataxia 19 (SCA19) [MIM:607346]: A form of spinocerebellar ataxia, a clinically and genetically heterogeneous group of cerebellar disorders. Patients show progressive incoordination of gait and often poor coordination of hands, speech and eye movements, due to degeneration of the cerebellum with variable involvement of the brainstem and spinal cord. SCA19 is a relatively mild, cerebellar ataxic syndrome with cognitive impairment, pyramidal tract involvement, tremor and peripheral neuropathy, and mild atrophy of the cerebellar hemispheres and vermis.; Brugada syndrome: It is characterized by an ST segment elevation in the right precordial electrocardiogram leads (so-called type 1 ECG) and a high incidence of sudden death in patients with structurally normal hearts. The syndrome typically manifests during adulthood, with a mean age of sudden death of 41 +/- 15 years, but also occurs in infants and children.
PDB structures: 2NZ0
Evidence: physical interaction evidence used in manual assertion (ECO:0000353); intact:EBI-9825210
References: PMID 23280838, PMID 17057713, PMID 21349352